Biosynthesis of Moco in plants
Visualization and quantification of protein interactions in the biosynthetic pathway of molybdenum cofactor in Arabidopsis thaliana. David Kaufholdt, et al. J Exp Bot. 2013 Apr;64(7):2005-2016. PMC3638830, F1

Biosynthesis of Moco in plants. The pathway of Moco synthesis can be divided into four steps. The intermediates and the names of the Moco biosynthesis enzymes are given. Step 1: biosynthesis starts with conversion of GTP to cPMP in the mitochondria. The transporter ATM3 is involved in export of cPMP to the cytosol. Step 2: heterotetrameric MPT synthase, consisting of Cnx6 and Cnx7, inserts two sulphur atoms into cPMP and converts it to MPT. MPT synthase receives the sulphur from Cnx5 (MPT synthase sulphurase), with the primary sulphur donor of Cnx5 (X-S) being unknown. It is assumed that copper (Cu) is inserted directly after dithiolene formation. Step 3: MPT is adenylated by the Cnx1 G-domain of Mo insertase Cnx1, thus forming MPT-AMP. Step 4: MPT-AMP is transferred to the Cnx1 E-domain where Mo is inserted by replacing Cu, thus forming Moco which is finally allocated to Mo apo-enzymes. For better readability, the colours used for drawing the respective enzymes are the same in all figures and in .
